Source: MetaCyc pathway diagram

Processes:
1. lys + H+ => cadaverine + CO2
   catalysed by: LdcC (needs or is activated by PLP) (inhibited by ppGpp, putrescine, pppGpp, spermidine); DesA; L-lysine decarboxylase; BibA; lysine decarboxylase [chloroplast] (needs or is activated by PLP [chloroplast], Fe2+ [chloroplast]); Ldc (inhibited by DL -α-difluoromethyllysine, difluoromethylornithine); CadA (needs or is activated by PLP) (inhibited by ppGpp, 6-aminohexanoate)

This is the pathway L-lysine degradation I

Identifier: PWY0-461
